MNXR135664: reaction in the MetaNetX namespace

Reaction: 2,2',6,6'-Tetranitro-4,4'-azoxytoluene = 4-hydroxylamino-2,6-dinitrotoluene
Not balanced or not checked.
Compounds:
- 2,2',6,6'-Tetranitro-4,4'-azoxytoluene (MNXM1364130; seedM:cpd15119), C14H10N6O9, charge 0, SMILES CC1=C([N+](=O)[O-])C=C(N=[N+]([O-])C2=CC([N+](=O)[O-])=C(C)C([N+](=O)[O-])=C2)C=C1[N+](=O)[O-]
- 4-hydroxylamino-2,6-dinitrotoluene (MNXM1803; chebi:20408), C7H7N3O5, charge 0, SMILES CC1=C([N+](=O)[O-])C=C(NO)C=C1[N+](=O)[O-]

The same reaction in each source database:
- ModelSEED rxn07810: 4-Hydroxylamino-2,6-dinitrotoluene = 2,2',6,6'-Tetranitro-4,4'-azoxytoluene
